Organism: Homo sapiens
Source: DisGeNet, disease

Members (6):
- ACHE, APOE, APP, PSEN1, TTR, ZDHHC13

Category: Amyloidosis